Scheme of role of 67-kDa LR in vasogenic edema formation and AQP4 expression
Blockade of 67-kDa Laminin Receptor Facilitates AQP4 Down-Regulation and BBB Disruption via ERK1/2-and p38 MAPK-Mediated PI3K/AKT Activations. Ji-Eun Kim, et al. Cells. 2020 Jul;9(7):1670. PMC7407797, F9

Scheme of role of 67-kDa LR in vasogenic edema formation and AQP4 expression. Blockade of 67LR induced by its neutralization and SE increases p38 MAPK and ERK1/2 phosphorylations in endothelial cells and astrocytes, respectively. Subsequently, both kinases activate PI3K/AKT signaling pathway. Increased AKT activity enhances endothelial permeability and triggers astroglial loss. However, AKT activation reduces AQP4 expression in astrocytes, which worsens vasogenic edema.

Text mining of the figure suggests these Homo sapiens genes: MAPK3, PIK3CA, PIK3CG, PIK3R3, PIK3R4, PIK3CB, PIK3CD, PIK3R5, PIK3R6, AKT2, AKT3, AKT1, AQP4, MAPK14, MAPK8, MAPK11, MAPK13, MAPK12, MAPK1, MAPK9, MAPK10, MAK
